Pathway figure: UPF1 Activation in the Two Major NMD Branches
Paper: The Branched Nature of the Nonsense-Mediated mRNA Decay Pathway. Zhongxia Yi, et al. Trends Genet. ;37(2):143-159. PMC7854845, F2
Candidate Homo sapiens genes, from OCR of the figure and alias matching: SMG1, DHX34, SMG9, SMG8, UPF1, UPF2, UPF3B
Candidate Mus musculus genes, from OCR of the figure and alias matching: Surf, Smg1, Dhx34, Smg9, Smg8, Upf1, Upf2, Upf3b

Caption: (A) On mRNAs without downstream exon–exon junctions, UPF1, together with eRF1 and eRF3, interacts with SMG1 to form the SURF complex []. The SMG1 regulatory SMG8–SMG9 heterodimer and the scaffold protein DHX34 aid in SURF complex assembly, subsequent UPF1 phosphorylation, and interaction between the SURF complex and UPF2–UPF3, leading to formation of the decay-inducing (DECID) complex and UPF1 phosphorylation (right) [,]. Ribosome, eRFs, SMG1 and its regulators may dissociate from the RNA at this stage, and hence are shown by more transparent shapes. (B) The exon-junction complex (EJC), a key NMD enhancer in vertebrates, when present in 3′-UTRs can recruit UPF2/UPF3B to 3′-UTR (left) and facilitate formation of the UPF complex, and hence DECID complex formation (right), leading to UPF1 phosphorylation and NMD activation. Shapes representing various protein factors are labeled. Yellow circle, phosphate. Abbreviations: NMD, nonsense-mediated decay; SURF complex, SMG1–UPF1–eRF1–eRF3; UTR, untranslated region.
